MNXR199966: reaction in the MetaNetX namespace

Reaction: Myxochelin A (MNXM1370605) + NADP(+) (MNXM5) = myxochelin aldehyde intermediate (MNXM1559852) + H(+) (MNXM1) + NADPH (MNXM738702)
Mass and charge balanced.
Compounds:
- Myxochelin A (MNXM1370605; keggC:C12220), C20H24N2O7, charge 0, SMILES O=C(NCCCC[C@@H](CO)NC(=O)C1=C(O)C(O)=CC=C1)C1=CC=CC(O)=C1O
- NADP(+) (MNXM5; chebi:58349), C21H25N7O17P3, charge -3, SMILES NC(=O)C1=CC=C[N+]([C@@H]2O[C@H](COP(=O)([O-])OP(=O)([O-])OC[C@H]3O[C@@H](N4C=NC5=C4N=CN=C5N)[C@H](OP(=O)([O-])[O-])[C@@H]3O)[C@@H](O)[C@H]2O)=C1
- myxochelin aldehyde intermediate (MNXM1559852; metacycM:CPD-25916), C20H22N2O7, charge 0, SMILES O=C[C@H](CCCCNC(=O)C1=C(O)C(O)=CC=C1)NC(=O)C1=C(O)C(O)=CC=C1
- H(+) (MNXM1; mnx:PROTON), H, charge 1, SMILES [H+]
- NADPH (MNXM738702; chebi:57783), C21H26N7O17P3, charge -4, SMILES NC(=O)C1=CN([C@@H]2O[C@H](COP(=O)([O-])OP(=O)([O-])OC[C@H]3O[C@@H](N4C=NC5=C4N=CN=C5N)[C@H](OP(=O)([O-])[O-])[C@@H]3O)[C@@H](O)[C@H]2O)C=CC1
EC numbers: 1.1.1

The same reaction in each source database:
- MetaCyc RXN-23314: myxochelin A + NADP+ <= myxochelin aldehyde intermediate + NADPH + H+
